Neuronal CaMKII-PP1 signaling
Physiological and Pathological Roles of CaMKII-PP1 Signaling in the Brain. Norifumi Shioda, et al. Int J Mol Sci. 2018 Jan;19(1):20. PMC5795971, Figure 1

Model of neuronal CaMKII-PP1 signaling. (1) CaMKII-PP1 signaling in PSDs: CaMKII is simultaneously bound by Ca2+/CaM following a Ca2+ stimulus. In this condition, one subunit acts as a substrate for the other, resulting in Thr286 phosphorylation. Once that subunit is phosphorylated, subsequent phosphorylation within the holoenzyme is more likely to occur, as Ca2+ levels required for the second phosphorylation are lower than those required for the initial phosphorylation (sustained activity). Thus, CaMKII remains active, even when basal Ca2+ levels are re-established, until it is dephosphorylated by PP1. CaMKII activity is sustained if the number of phosphorylated subunits exceeds a threshold and the phosphorylation rate exceeds the dephosphorylation rate. (2) Role of CaMKII/PP1 signaling in nuclear-cytoplasmic transport: Under basal conditions, CaMKIIδ3 is autonomously active in part due to spontaneous neuronal activity. Cytoplasmic CaMKIIδ3 is autophosphorylated, and D2R-mediated PP1 activation mediates CaMKIIδ3 dephosphorylation at Ser332. For example, stimulation with a dopamine D2R agonist increases PP1 activity by inactivating the cAMP/PKA/inhibitor 1 (I-1) pathway, and in turn PP1 dephosphorylates CaMKIIδ3 at Ser332 in the cytoplasm, enabling its nuclear translocation. Thereafter, nuclear CaMKII3 phosphorylates transcription factors, including MeCP2 and CREB, increasing BDNF expression. Depolarization causes Ca2+ entry into neurons through NMDA receptors or voltage-dependent calcium channels and promotes CaMKIIδ3 autophosphorylation at Thr287 and Ser332 in the cytosol. Conversely, nuclear CaMKI or CaMKIV activity may promote CaMKIIδ3 nuclear export via Ser332 phosphorylation.
